Pathway: L-histidine degradation into L-glutamate
Organism: Bos taurus (Bovine)

Class: Amino-acid degradation

Sub-pathway: N-formimidoyl-L-glutamate from L-histidine
Step 1 of 3: Histidine ammonia-lyase, gene HAL, UniProt A7YWP4, EC 4.3.1.3
  L-histidine = trans-urocanate + NH4(+) [RHEA:21232]
Step 3 of 3: Probable imidazolonepropionase, gene AMDHD1, UniProt A5PJV3, EC 3.5.2.7
  4-imidazolone-5-propanoate + H2O = N-formimidoyl-L-glutamate [RHEA:23660]
  Cofactors: Zn(2+), Fe(3+)
  Location: Cytoplasm
  Function: Catalyzes the hydrolytic cleavage of the carbon-nitrogen bond in imidazolone-5-propanoate to form N-formimidoyl-L-glutamate. This reaction represents the third step of the universal histidine degradation pathway. In addition to its metabolic role, functions as a tumor suppressor by promoting TGF-beta signaling. Mechanistically, inhibits ubiquitination and proteasomal degradation of SMAD4, thereby stabilizing the protein. Enhances SMAD2/3 phosphorylation and increases TGF-beta-dependent transcriptional responses. Consequently, promotes apoptosis and induces cell cycle arrest in tumor cells.
  Evidence for the pathway: by similarity
